# Dolichyl pyrophosphate Man9GlcNAc2 alpha-1,3-glucosyltransferase (gene ALG6, UniProt Q9Y672, HMDBP09187, locus 1p31.3); also called Asparagine-linked glycosylation protein 6 homolog, Dolichyl-P-Glc:Man9GlcNAc2-PP-dolichyl glucosyltransferase, Dol-P-Glc:Man(9)GlcNAc(2)-PP-Dol alpha-1,3-glucosyltransferase

Organism: Homo sapiens
Type: enzyme
EC: 2.4.1.267
Location: Multi-pass membrane protein (Potential); Endoplasmic reticulum membrane
General function: Involved in transferase activity, transferring hexosyl groups
Specific function: Adds the first glucose residue to the lipid-linked oligosaccharide precursor for N-linked glycosylation. Transfers glucose from dolichyl phosphate glucose (Dol-P-Glc) onto the lipid-linked oligosaccharide Man(9)GlcNAc(2)-PP-Dol.
Domains: Alg6_Alg8 (PF03155)

## Reactions
Dolichyl b-D-glucosyl phosphate + D-Man-alpha-(1->2)-D-Man-alpha-(1->2)-D-Man-alpha-(1->3)-[D-Man-alpha-(1->2)-D-Man-alpha-(1->3)-(D-Man-alpha-(1->2)-D-Man-alpha-(1->6))-D-Man-alpha-(1->6)]-D-Man-beta-(1->4)-D-GlcNAc-beta-(1->4)-D-GlcNAc-diphosphodolichol = D-Glc-alpha-(1->3)-D-Man-alpha-(1->2)-D-Man-alpha-(1->2)-D-Man-alpha-(1->3)-[D-Man-alpha-(1->2)-D-Man-alpha-(1->3)-(D-Man-alpha-(1->2)-D-Man-alpha-(1->6))-D-Man-alpha-(1->6)]-D-Man-beta-(1->4)-D-GlcNAc-beta-(1->4)-D-GlcNAc-diphosphodolichol + Dolichol-20 (experimental data)
Dolichyl D-glucosyl phosphate+ = Dolichyl phosphate+ (experimental data; R06262)

## Pathways
N-Glycan biosynthesis (map00510); protein glycosylation

## Associated metabolites
Dolichyl b-D-glucosyl phosphate; Dolichol-20

## Gene Ontology
Biological process: dolichol-linked oligosaccharide biosynthetic process; post-translational protein modification; protein N-linked glycosylation via asparagine
Cellular component: integral to membrane; endoplasmic reticulum membrane
Component: endoplasmic reticulum membrane; cell part; membrane; organelle membrane
Function: transferase activity; catalytic activity; transferase activity, transferring hexosyl groups; transferase activity, transferring glycosyl groups
Molecular function: glucosyltransferase activity

## References
PMID 14702039, PMID 15489334, PMID 16710414, PMID 11134235, PMID 12357336, PMID 10359825, PMID 11106564, PMID 10914684, PMID 10924277, PMID 11558905, PMID 11875054, PMID 14517965